Caption: Schematic illustration of the efficient transformation pathway of G-Rk3 and G-Rh4. Note: “Glc” denotes glucose; “Rha” denotes rhamnose
Paper: Ginsenosides Rk3 and Rh4: Efficient transformation, modern pharmacological effects, and applications potential. Meng Sun, et al. J Ginseng Res. 2026 May;50(3). PMC13149901, F1
Pathway figure: The efficient transformation pathway of G-Rk3 and G-Rh4
